Tor1aip2 (MGI:MGI:3582695)
GO-CAM causal activity model. Organism: Mus musculus.

Annotated activities:
- Tor1aip2 has protein binding; input Tor1a [PMID 15767459]
Other statements:
- Tor1aip2 (located in endoplasmic reticulum) [PMID 15767459]